Pathway: L-valine biosynthesis
Organism: Sulfurovum sp. (strain NBC37-1)

Class: Amino-acid biosynthesis

Sub-pathway: L-valine from pyruvate
Step 3 of 4: Dihydroxy-acid dehydratase, gene ilvD (SUN_2427), UniProt A6QD02, EC 4.2.1.9
  (2R)-2,3-dihydroxy-3-methylbutanoate => 3-methyl-2-oxobutanoate + H2O [RHEA:24809]
  (2R,3R)-2,3-dihydroxy-3-methylpentanoate => (S)-3-methyl-2-oxopentanoate + H2O [RHEA:27694]
  Cofactors: [2Fe-2S] cluster, Mg(2+)
  Function: Functions in the biosynthesis of branched-chain amino acids. Catalyzes the dehydration of (2R,3R)-2,3-dihydroxy-3-methylpentanoate (2,3-dihydroxy-3-methylvalerate) into 2-oxo-3-methylpentanoate (2-oxo-3-methylvalerate) and of (2R)-2,3-dihydroxy-3-methylbutanoate (2,3-dihydroxyisovalerate) into 2-oxo-3-methylbutanoate (2-oxoisovalerate), the penultimate precursor to L-isoleucine and L-valine, respectively.
  Evidence for the pathway: by sequence model
